Pathway figure: Regulation of Th2 Cell Immunity by Dendritic Cells
Paper: Regulation of Th2 Cell Immunity by Dendritic Cells. Hyeongjin Na, et al. Immune Netw. 2016 Feb;16(1):1-12. PMC4770095, F2
Text mining of the figure suggests these Homo sapiens genes: ST2, CD40, CCR7, IL4R, KLF4, IRF4, IRF8

Caption: . Proposed phenotypes of type 2 DCs. Conventional DCs commonly express CD11c and MHC class II. Type 2 DCs exhibit the specialized surface markers CD301b, PDL2, and CD11b and several receptors for Th2 cell-related cytokines such as IL-4R, IL-13R, IL-25R, TSLPR, and T1/ST2 (IL-33R). Signaling through cytokine receptors upregulates the expression of PDL2 and CD301b. Additionally, the ERK and STAT5 pathway upregulates CD40, OX40L, and Jagged. Activation of the major transcription factors IRF4 and KLF4 inhibits IL-12 production and increases IL-10 secretion. FcεRIII displayed by type 2 DCs is responsible for inducing IgG1-related Th2 responses. Altogether, these factors trigger Th2 polarization.
